Pathway: protoporphyrin-IX biosynthesis
Organism: Chlorobium limicola (strain DSM 245 / NBRC 103803 / 6330)

Class: Porphyrin-containing compound metabolism

Sub-pathway: 5-aminolevulinate from L-glutamyl-tRNA(Glu)
Step 1 of 2: Glutamyl-tRNA reductase, gene hemA (Clim_0894), UniProt B3EIN2, EC 1.2.1.70
  (S)-4-amino-5-oxopentanoate + tRNA(Glu) + NADP(+) = L-glutamyl-tRNA(Glu) + NADPH + H(+) [RHEA:12344]
  Function: Catalyzes the NADPH-dependent reduction of glutamyl-tRNA(Glu) to glutamate 1-semialdehyde (GSA).
  Evidence for the pathway: by sequence model
Step 2 of 2: Glutamate-1-semialdehyde 2,1-aminomutase, gene hemL (Clim_2394), UniProt B3EI07, EC 5.4.3.8
  (S)-4-amino-5-oxopentanoate = 5-aminolevulinate [RHEA:14265]
  Cofactors: pyridoxal 5'-phosphate
  Location: Cytoplasm
  Evidence for the pathway: by sequence model

Sub-pathway: coproporphyrinogen-III from 5-aminolevulinate
Step 2 of 4: Porphobilinogen deaminase, gene hemC (Clim_0893), UniProt B3EIN1, EC 2.5.1.61
  4 porphobilinogen + H2O = hydroxymethylbilane + 4 NH4(+) [RHEA:13185]
  Cofactors: dipyrromethane
  Evidence for the pathway: by sequence model
Step 4 of 4: Uroporphyrinogen decarboxylase, gene hemE (Clim_2341), UniProt B3EHV5, EC 4.1.1.37
  uroporphyrinogen III + 4 H(+) = coproporphyrinogen III + 4 CO2 [RHEA:19865]
  Location: Cytoplasm
  Function: Catalyzes the decarboxylation of four acetate groups of uroporphyrinogen-III to yield coproporphyrinogen-III.
  Evidence for the pathway: by sequence model
